Reaction: 8 Malonyl-CoA + 7 NADPH + 7 H+ + Acyl-carrier protein <=> 3-Hydroxyhexadeca-4,6,8,10,12,14-hexaenoyl-[acp] + 8 CoA + 8 CO2 + 6 H2O + 7 NADP+
KEGG reaction R11435

## Equation
8 Malonyl-CoA + 7 NADPH + 7 H+ + Acyl-carrier protein <=> 3-Hydroxyhexadeca-4,6,8,10,12,14-hexaenoyl-[acp] + 8 CoA + 8 CO2 + 6 H2O + 7 NADP+

## Compounds
- H2O (C00001, H2O)
- NADPH (C00005, C21H30N7O17P3)
- NADP+ (C00006, C21H29N7O17P3)
- CoA (C00010, C21H36N7O16P3S)
- CO2 (C00011, CO2)
- H+ (C00080, H)
- Malonyl-CoA (C00083, C24H38N7O19P3S)
- Acyl-carrier protein (C00229, HSR)
- 3-Hydroxyhexadeca-4,6,8,10,12,14-hexaenoyl-[acp] (C21357, C16H19O2SR)

## Pathways
- Biosynthesis of enediyne antibiotics (map01059)
- Metabolic pathways (map01100)
- Biosynthesis of secondary metabolites (map01110)

## Orthologs
- enediyne polyketide synthase (sgcE, mdpE, K15314)
